Automatic matches of the figure's words to Homo sapiens gene names (unchecked): ACE2, TMPRSS2, PPIA

Caption: SARS-CoV-2 replication. The viral cycle begins with the interaction between the viral spike and the cellular receptor. Several membrane proteins have been proposed as possible receptors for SARS-CoV-2; however, ACE2 is likely to be the most important one []. After the viral spike has interacted with the receptor, the virus gains entry into the host cytosol by two mechanisms: (1) by late endocytosis, releasing the viral RNA after the fusion with the lysosome (this entry is blocked by HCQ), or (2) by early endocytosis by fusion of the viral and host membrane without the participation of the lysosome. In these early stages, the priming processing by cellular proteases is the key for the exposure of the viral fusion motive. TMPRSS2 could act in both early and late endosome entry processes and could be inhibited by benzoic acid derivatives such as nafamostat, camostat, and bromhexine [, ]. Furthermore, other proteases such as cathepsin B could mediate the entry in the late lysosomal pathway, while only TMPRSS2 has been related to the early entry endosome [, , , ]. After fusion has occurred, the viral RNA is released into the cytoplasm and open reading frame 1 (ORF1) is translated to produce the RdRp. Subgenomic mRNAs are produced by discontinuous transcription, a process characteristic of this RdRp, which favors recombination. Compounds such as remdesivir, favipiravir, and sofosbuvir block this enzyme [, , , ]. The subgenomic mRNAs are then translated into protein. The genome has eight ORFs. The gene segments that encode nonstructural polyproteins are processed first and translated into ORF1a and ORF1b producing pp1a and pp1ab proteins, respectively. Protein pp1a and pp1ab are cleaved by the viral proteases (3CLpro and PLpro). The main protease is also the target of protease inhibitors such as lopinavir/ritonavir []. The structural proteins − spike, envelope, and membrane proteins − enter into the endoplasmic reticulum/Golgi complexes. Then, the nucleoprotein combines with the (+) strand genomic RNA (nucleoprotein complex) and merges with the other structural proteins in the endoplasmic reticulum-Golgi apparatus compartment []. Finally, the virion is excreted to the extracellular region through the exosomal pathway []. HCQ, hydroxychloroquine; RdRp, RNA-dependent RNA polymerase; SARS-CoV-2, severe acute respiratory syndrome coronavirus 2; TMPRSS2, transmembrane serine protease 2; ORF, open reading frame.
Paper: Understanding Severe Acute Respiratory Syndrome Coronavirus 2 Replication to Design Efficient Drug Combination Therapies. Joseph T. Ortega, et al. Intervirology. 2020 Oct 23 :1-8. PMC7649723, F1
Pathway figure: SARS-CoV-2 replication
